Landscapes of bacterial and metabolic signatures and their interaction in major depressive disorders
Landscapes of bacterial and metabolic signatures and their interaction in major depressive disorders. Jian Yang, et al. Sci Adv. 2020 Dec;6(49):eaba8555. PMC7710361, F5

(A) Fecal levels of GABA and its relevant metabolites (N-acetylornithine, proline, oxoproline, and glutathione) were decreased in the MDD relative to the HC group. In addition, a microbial enzyme–related gene (BetB) that participated in arginine metabolism to GABA was down-regulated in MDD. Meanwhile, three microbial genes (glsA, gltB, and GLT1) involved in the metabolism of glutamine to GABA was up-regulated in MDD. (B) Microbial genes (AOC3, hpaB, hpaE, and hpaG) and metabolite (homovanillate) involved in the phenylalanine catabolic pathways were decreased in MDD relative to HCs, suggesting an inhibition of fecal phenylalanine degradation in MDD. (C) The gene (KYNU) involved in the metabolism of kynurenate to quinolinate was up-regulated in patients with MDD. Meanwhile, fecal quinolinate levels were down-regulated in MDD subjects relative to HCs. KEGG genes (squares) and metabolites are colored. Red indicates enriched microbial genes or fecal metabolites in the MDD group, and blue indicates enriched in the HC group. Fecal metabolites are colored gray, while no information was available. The pathways were generated on the basis of KEGG pathway maps. Bar plots show the relative abundances of differential microbial genes and fecal metabolites between two groups (*P < 0.05 and **P < 0.01; Wilcoxon rank-sum test).

Text mining of the figure suggests these Homo sapiens genes: ABAT, AOC3, KYNU
